Pathway figure: IGF1R-IR/PI3K/Akt/mTOR pathway and its manipulation through diet
Paper: Is there a role for carbohydrate restriction in the treatment and prevention of cancer?. Rainer J Klement, et al. Nutr Metab (Lond). 2011;8:75-75. PMC3267662, Figure 2
Automatic matches of the figure's words to Homo sapiens gene names (unchecked): IGF1, IGF1R, MTOR

Caption: The IGF1R-IR/PI3K/Akt/mTOR pathway and its manipulation through diet. Elevations in blood glucose concentrations lead to secretion of insulin with subsequent elevation of free IGF1. Binding of insulin and IGF1 to their receptor tyrosine kinases induces autophosphorylation of the latter which leads to subsequent activation of PI3K by one of at least three different pathways []. Further downstream, PI3K signaling causes phosphorylation and activation of the serine/threonine kinase Akt (also known as protein kinase B). Akt activates mammalian target of rapamycin (mTOR), which itself induces aerobic glycolysis by up-regulating key glycolytic enzymes, in particular via its downstream effectors c-Myc and hypoxia inducible factor (HIF)-1α. mTOR is negatively affected through activation of AMPK, which can be achieved by dietary restriction []. In addition, a possible negative interaction between insulin and AMPK is discussed in vivo [].
